Relations of Homo sapiens GPD1 in Recon X, through Pathway Commons
The pairs below are inferred automatically from reactions and complexes. Any citations are for those, not for the pair itself.

GPD1 catalyses a step that follows the step catalysed by ALDOB [PMID 805723, 2469152, 2649152, 2996495, 3355497, 3943520 and 16 more]; ALDOC [PMID 2996495, 3355497, 3943520, 4982047, 6284103, 6298387 and 8 more]; CFAP410 [PMID 340460, 2115809, 2923620, 3338458, 7772607, 8401296 and 7 more]; GK [PMID 7772607, 11385633]; GK2 [PMID 7772607, 11385633]; GPD2 [PMID 7772607, 8549872, 11385633]; MARK1 [PMID 340460, 2115809, 2923620, 3338458, 7772607, 8401296 and 7 more]; PFKL [PMID 340460, 2115809, 2923620, 3338458, 7772607, 8401296 and 7 more]; PFKM [PMID 340460, 2115809, 2923620, 3338458, 7772607, 8401296 and 7 more]; PFKP [PMID 340460, 2115809, 2923620, 3338458, 7772607, 8401296 and 7 more]; PNPO [PMID 2198022, 4052378, 4084320, 6952783, 7772607, 10214945 and 1 more].
GPD1 catalyses a step that precedes the step catalysed by ALDOB [PMID 2996495, 6284103, 6298387, 6765112, 7772607, 11385633 and 1 more]; ALDOC [PMID 2996495, 6284103, 6298387, 6765112, 7772607, 11385633 and 1 more]; ALPG [PMID 3042787, 7772607, 11385633]; ALPI [PMID 3042787, 7772607, 11385633]; ALPL [PMID 3042787, 7772607, 11385633]; ALPP [PMID 3042787, 7772607, 11385633]; CFAP410 [PMID 340460, 2115809, 2923620, 3338458, 7772607, 8401296 and 7 more]; GNPAT [PMID 7772607, 9459311, 11385633]; MARK1 [PMID 340460, 2115809, 2923620, 3338458, 7772607, 8401296 and 7 more]; PFKL [PMID 340460, 2115809, 2923620, 3338458, 7772607, 8401296 and 7 more]; PFKM [PMID 340460, 2115809, 2923620, 3338458, 7772607, 8401296 and 7 more]; PFKP [PMID 340460, 2115809, 2923620, 3338458, 7772607, 8401296 and 7 more]; PGS1 [PMID 3943520, 7772607, 10799718, 11385633, 16460752]; PNPO [PMID 2198022, 4052378, 4084320, 6952783, 7772607, 10214945 and 1 more].
GPD1 controls consumption of glycerone phosphate(2-) [PMID 3943520, 7772607, 11385633, 16460752, 19666841]; sn-glycerol 3-phosphate(2-) [PMID 7772607, 11385633].
GPD1 controls production of glycerone phosphate(2-) [PMID 7772607, 11385633]; sn-glycerol 3-phosphate(2-) [PMID 3943520, 7772607, 11385633, 16460752, 19666841].